Reaction: plasmenylcholine 2-acylhydrolase
KEGG reaction R03107

[Equation]
Plasmenylcholine + H2O <=> 1-(1-Alkenyl)-sn-glycero-3-phosphocholine + Fatty acid

[Compounds]
  H2O (C00001, H2O)
  Fatty acid (C00162, CHO2R)
  Plasmenylcholine (C00958, C11H21NO7PR2)
  1-(1-Alkenyl)-sn-glycero-3-phosphocholine (C04517, C10H22NO6PR)

[Substrate-product pairs]
  Plasmenylcholine / 1-(1-Alkenyl)-sn-glycero-3-phosphocholine (RC00037)
  Fatty acid / Plasmenylcholine (RC00094)

[Enzymes]
  phospholipase A2 (EC 3.1.1.4)
